EC 4.3.1.27: threo-3-hydroxy-D-aspartate ammonia-lyase (BRENDA)
Reaction: threo-3-hydroxy-D-aspartate = oxaloacetate + NH3
Class: Lyases > Carbon-nitrogen lyases > Ammonia-lyases
Synonyms: D-THA DH, D-threo-3-hydroxyaspartate ammonia-lyase, D-threo-3-hydroxyaspartate dehydratase

Protein in Delftia sp. HT23: dthadh (B2DFG5) [Maeda 2010, Matsumoto 2015]
Substrates and products in Delftia sp. HT23: D-serine -> ? (poor substrate) [Maeda 2010]; D-threo-3-hydroxyaspartate -> oxaloacetate + NH3 [Maeda 2010]; L-erythro-3-hydroxyaspartate -> ? [Maeda 2010]; L-serine -> ? (poor substrate) [Maeda 2010]; L-threo-3-hydroxyaspartate -> oxaloacetate + NH3 [Maeda 2010]; L-threo-3-hydroxyaspartate -> ? [Maeda 2010]; D-erythro-3-hydroxyaspartate is not a substrate [Maeda 2010]; the purified enzyme shows no alanine racemase activity [Maeda 2010]; threo-3-hydroxy-D-aspartate -> oxaloacetate + NH3 (the substrate specificity of the enzyme is determined by the orientation of the Cbeta-OH at the active site, whose spatial arrangement is compatible with the 3R configuration of 3-hydroxyaspartate. The enzyme also catalyzes the dehydration of erythro-3-hydroxy-L-aspartate) [Matsumoto 2015]
Cofactors in Delftia sp. HT23: pyridoxal 5'-phosphate [Maeda 2010]; pyridoxal 5'-phosphate (dependent on) [Matsumoto 2015]
Metals and ions in Delftia sp. HT23: Ca2+ (activator) [Maeda 2010]; Co2+ (the recombinant enzyme is highly activated by Co2+) [Maeda 2010]; Fe2+ (activator) [Maeda 2010]; Mn2+ (the recombinant enzyme is highly activated by Mn2+) [Maeda 2010]; no activity is detected when Sn2+ or Cu2+ is added [Maeda 2010]; Ni2+ (the recombinant enzyme is highly activated by Ni2+) [Maeda 2010]; Zn2+ (activator) [Maeda 2010]; Mg2+ (one Mg2+ is located between His351 and Cys353 at the active site. The other Mg2+ is chelated by the beta-carboxyl O atom and the beta-hydroxyl O atom of erythro-3-hydroxy-D-aspartate, forming a erythro-3-hydroxy-D-aspartate-Mg2+ complex) [Matsumoto 2015]
Inhibitors (-) in Delftia sp. HT23: EDTA (the enzyme is modestly inhibited by EDTA (27% inhibition at 1 mM)) [Maeda 2010]; hydroxylamine (the enzyme is strongly inhibited by hydroxylamine (91.2% inhibition at 1 mM)) [Maeda 2010]; erythro-3-hydroxy-D-aspartate [Matsumoto 2015]
KM in Delftia sp. HT23: 0.15 mM for D-serine (at pH 8.5 and 50°C) [Maeda 2010]; 0.16 mM for L-erythro-3-hydroxyaspartate (at pH 8.5 and 50°C) [Maeda 2010]; 0.42 mM for D-threo-3-hydroxyaspartate (at pH 8.5 and 50°C) [Maeda 2010]; 6.16 mM for L-threo-3-hydroxyaspartate (at pH 8.5 and 50°C) [Maeda 2010]; 38.7 mM for L-serine (at pH 8.5 and 50°C) [Maeda 2010]
kcat in Delftia sp. HT23: 0.18 s-1 for L-serine (at pH 8.5 and 50°C) [Maeda 2010]; 3.03 s-1 for L-threo-3-hydroxyaspartate (at pH 8.5 and 50°C) [Maeda 2010]; 8.68 s-1 for D-serine (at pH 8.5 and 50°C) [Maeda 2010]; 8.68 s-1 for L-erythro-3-hydroxyaspartate (at pH 8.5 and 50°C) [Maeda 2010]; 10.93 s-1 for D-threo-3-hydroxyaspartate (at pH 8.5 and 50°C) [Maeda 2010]
kcat/KM in Delftia sp. HT23: 0.0047 mM-1 s-1 for L-serine (at pH 8.5 and 50°C) [Maeda 2010]; 0.49 mM-1 s-1 for L-threo-3-hydroxyaspartate (at pH 8.5 and 50°C) [Maeda 2010]; 5.91 mM-1 s-1 for D-serine (at pH 8.5 and 50°C) [Maeda 2010]; 25.96 mM-1 s-1 for D-threo-3-hydroxyaspartate (at pH 8.5 and 50°C) [Maeda 2010]; 54.25 mM-1 s-1 for L-erythro-3-hydroxyaspartate (at pH 8.5 and 50°C) [Maeda 2010]
Specific activity in Delftia sp. HT23: 0.18 µmol/min/mg (cell extract, at 50°C, pH 8.5) [Maeda 2010]; 21.3 µmol/min/mg (after 115.8fold purification, at 50°C, pH 8.5) [Maeda 2010]; 0.12 µmol/min/mg (pH 8.0, 30°C, mutant enzyme H351A, substrate: threo-3-hydroxy-D-aspartate) [Matsumoto 2015]; 21.1 µmol/min/mg (pH 8.0, 30°C, wild-type enzyme, substrate: threo-3-hydroxy-D-aspartate) [Matsumoto 2015]
Expression in Delftia sp. HT23: the enzyme is not induced by D-serine, D-threonine, D-aspartate, or peptone [Maeda 2010]; up-regulated (the enzyme is induced by 3-hydroxyaspartate in the medium) [Maeda 2010]
Variants in Delftia sp. HT23: K43A (the mutant enzyme shows no detectable activity) [Maeda 2010]; C353A (mutations significantly decreases the activity toward threo-3-hydroxy-D-aspartate and erythro-3-hydroxy-L-aspartate) [Matsumoto 2015]; H351A (mutations significantly decreases the activity toward threo-3-hydroxy-D-aspartate and erythro-3-hydroxy-L-aspartate) [Matsumoto 2015]
Subunits in Delftia sp. HT23: monomer (1 * 41000, SDS-PAGE) [Maeda 2010]
Molecular weight in Delftia sp. HT23: 36000 Da (gel filtration) [Maeda 2010]; 40300 Da (calculated from amino acid sequence) [Maeda 2010]; 40900 Da (calculated from the deduced amino acid sequence of the recombinant enzyme) [Maeda 2010]; 41000 Da (1 * 41000, SDS-PAGE) [Maeda 2010]; 41600 Da (MALDI-TOF mass spectrometry) [Maeda 2010]
pH optimum in Delftia sp. HT23: 8.5 [Maeda 2010]; 8 (assay at) [Matsumoto 2015]
Temperature optimum in Delftia sp. HT23: 50 °C [Maeda 2010]; 30 °C (assay at) [Matsumoto 2015]
Stability in Delftia sp. HT23: Mg2+ is not required for the structural stabilization of the enzyme [Matsumoto 2015]
Crystal structure in Delftia sp. HT23: sitting drop or hanging drop vapor diffusion method at 20°C, crystal structures of the enzyme in complex with the inhibitor D-erythro-3-hydroxyaspartate, crystal structure of the poorly active H351A mutant complexed with its substrate L-erythro-3-hydroxyaspartate, and H351A mutant enzyme complexed with the reaction intermediate 2-amino maleic acid [Matsumoto 2015]
Cloning in Delftia sp. HT23: expressed in Escherichia coli JM109 cells [Maeda 2010]
Purification in Delftia sp. HT23: ammonium sulfate precipitation, HiPrep Q column chromatography, HiTrap phenyl column chromatography, Superdex-200 gel filtration, Resource Q column chromatography, and HiTrap butyl column chromatography [Maeda 2010]
Application in Delftia sp. HT23: synthesis (optically pure synthesis of L-threo-3-hydroxyaspartate and D-threo-3-hydroxyaspartate, promising intermediates for the synthesis of beta-benzyloxyaspartate by using a purified enzyme as a biocatalyst for the resolution of racemic DL-threo-3-hydroxyaspartate and DL-erythro-3-hydroxyaspartate. Considering 50% of the theoretical maximum, efficient yields of L-threo-3-hydroxyaspartate (38.9 %) and D-erythro-3-hydroxyaspartate (48.9 %) as isolated crystals are achieved with more than 99 % enantiomeric excess) [Matsumoto 2015]
Names used in Delftia sp. HT23: D-THA DH [Maeda 2010, Matsumoto 2015]; D-threo-3-hydroxyaspartate ammonia-lyase [Maeda 2010]; D-threo-3-hydroxyaspartate dehydratase [Maeda 2010, Matsumoto 2015]

Protein in Delftia sp.: studied in [Matsumoto 2013]
Crystal structure in Delftia sp.: crystals of D-THA DH belong to space group I4-1-22, single-wavelength anomalous diffraction data are collected to a resolution of 2.0 A using synchrotron radiation [Matsumoto 2013]
Cloning in Delftia sp.: overexpressed using Rhodococcus erythropolis expression system [Matsumoto 2013]
Names used in Delftia sp.: D-THA DH [Matsumoto 2013]; D-threo-3-hydroxyaspartate dehydratase [Matsumoto 2013]

References:
[Maeda 2010] Maeda, T.; Takeda, Y.; Murakami, T.; Yokota, A.; Wada, M. Purification, characterization and amino acid sequence of a novel enzyme, D-threo-3-hydroxyaspartate dehydratase, from Delftia sp. HT23 (2010), J. Biochem., 148, 705-712.
[Matsumoto 2013] Matsumoto, Y.; Yasutake, Y.; Takeda, Y.; Tamura, T.; Yokota, A.; Wada, M. Crystallization and preliminary X-ray diffraction studies of D-threo-3-hydroxyaspartate dehydratase isolated from Delftia sp. HT23 (2013), Acta Crystallogr. Sect. F, 69, 1131-1134.
[Matsumoto 2015] Matsumoto, Y.; Yasutake, Y.; Takeda, Y.; Tamura, T.; Yokota, A.; Wada, M. Structural insights into the substrate stereospecificity of D-threo-3-hydroxyaspartate dehydratase from Delftia sp. HT23 a useful enzyme for the synthesis of optically pure L-threo- and D-erythro-3-hydroxyaspartate (2015), Appl. Microbiol. Biotechnol., 99, 7137-7150 .